Relations of Homo sapiens SERF1A in Comparative Toxicogenomics Database, through Pathway Commons
Pathway Commons computed the links between genes from records about chemicals. Many just mean that two genes share a chemical or a treatment in the cited papers.

SERF1A has its expression controlled by NOG [PMID 27188386].
SERF1A is affected by 2,2',4,4'-Tetrabromodiphenyl ether [PMID 31326446]; 3,3',5,5'-tetrabromobisphenol A [PMID 31326446]; 4-nonylphenol [PMID 23626723]; 4-tert-octylphenol [PMID 23626723]; CGP 52608 [PMID 28238834]; S-(1,2-dichlorovinyl)-L-cysteine [PMID 35811015]; aflatoxin B1 [PMID 22100608, 27153756]; all-trans-retinoic acid [PMID 33167477]; decabromodiphenyl ether [PMID 31326446]; dorsomorphin [PMID 27188386]; lipopolysaccharide [PMID 35811015]; valproic acid [PMID 26272509, 27188386, 28001369, 29154799].
SERF1A is in a complex with RORA.